# UxuR2 regulon

Organism: Burkholderia glumae BGR1
Source: RegPrecise 3
Regulator type: Transcription factor
Size: 12 genes in 3 operons
Method: comparative genomics reconstruction; positions are relative to the first gene's start codon

Regulated operons:
Operon mglA-Bamb_1227-Bamb_1226-tas-COG3618-tdh-uxaB-uxaA
  Sites: CTATTGGTAAGACCCATTA at -122 (score 4.5); ATATTGGCTTGACCAAATT at -94 (score 5); CAATTGGACTGACCAGCGC at -51 (score 4.3)
  mglA (bglu_2g18470): sugar ABC transporter, ATP-binding component
  Bamb_1227 (bglu_2g18480): sugar ABC transport system, permease protein RbsC (TC 3.A.1.2.1)
  Bamb_1226 (bglu_2g18490): sugar ABC transporter, periplasmic ribose-binding protein RbsB (TC 3.A.1.2.1)
  tas (bglu_2g18500): L-fuco-beta-pyranose dehydrogenase
  COG3618 (bglu_2g18510): Amidohydrolase 2
  tdh (bglu_2g18520): Alcohol dehydrogenase GroES-like
  uxaB (bglu_2g18530): Altronate oxidoreductase
  uxaA (bglu_2g18540): Altronate hydrolase (EC 4.2.1.7)
Operon uxuR2
  Sites: GCGCTGGTCAGTCCAATTG at -198 (score 4.3); AATTTGGTCAAGCCAATAT at -155 (score 5); TAATGGGTCTTACCAATAG at -127 (score 4.5)
  uxuR2 (bglu_2g18460): Predicted transcriptional regulator for glucuronate/galacturonate utilization, GntR family
Operon bglu_2g15460-mhpD-uxuR2-2
  Site: CCACTGGTCCGGCCAATTC at -53 (score 4.5)
  bglu_2g15460: Short-chain dehydrogenase/reductase SDR
  mhpD (bglu_2g15470): 5-carboxymethyl-2-hydroxymuconate delta-isomerase
  uxuR2-2 (bglu_2g15480): Predicted transcriptional regulator for glucuronate/galacturonate utilization, GntR family

Biological process: Glucuronate utilization; Galacturonate utilization
Regulator family: GntR/Others
Regulator locus tag: bglu_2g18460, bglu_2g15480
Regulog: UxuR2 - Burkholderia
